Zeatin biosynthesis
KEGG reference pathway map00908
Class: Metabolism > Metabolism of terpenoids and polyketides

Zeatin is a member of the cytokinin family, a class of phytohormones involved in various processes of growth and development in plants. Most abundant cytokinins are adenine-type, where the N6 position of adenine is substituted with an isoprenoid, such as in zeatin, or an aromatic side chain, such as in kinetin. Zeatin can be synthesized in two different pathways: the tRNA pathway and the AMP pathway. In the tRNA pathway zeatin is a recycled product of isopentenylated tRNAs. In the AMP pathway zeatin is synthesized from an isopentenyl donor, dimethylallyl diphosphate (DMAPP), and AMP, ADP, or ATP by isopentenyltransferases. After synthesis cytokinins can be glucosylated.

Reactions:
* Dimethylallyl diphosphate + tRNA => tRNA containing 6-isopentenyladenosine. Reaction R01122: Dimethylallyl diphosphate + tRNA adenine <=> Diphosphate + tRNA containing 6-isopentenyladenosine [EC 2.5.1.75]. Catalysed by tRNA dimethylallyltransferase (miaA, TRIT1, K00791). Genes: human TRIT1; budding yeast MOD5; Arabidopsis IPT2, IPT9; E. coli miaA.
* Reaction R08077: tRNA containing 6-isopentenyladenosine <=> cis-Prenyl-tRNA.
* Reaction R08078: cis-Prenyl-tRNA <=> cis-Zeatin riboside monophosphate.
* cis-Zeatin riboside monophosphate => cis-Zeatin riboside. Reaction R08079: cis-Zeatin riboside monophosphate + H2O <=> cis-Zeatin riboside + Orthophosphate.
* cis-Zeatin riboside => cis-Zeatin. Reaction R08080: cis-Zeatin riboside + H2O <=> cis-Zeatin + D-Ribose.
* UDP-glucose + cis-Zeatin => O-beta-D-Glucopyranosyl-cis-zeatin + UDP. Reaction R07260: UDP-glucose + cis-Zeatin <=> UDP + O-beta-D-Glucopyranosyl-cis-zeatin [EC 2.4.1.215]. Catalysed by cis-zeatin O-glucosyltransferase (CISZOG, K13495).
* Dimethylallyl diphosphate + AMP => N6-(delta2-Isopentenyl)-adenosine 5'-monophosphate. Reaction R04038: Dimethylallyl diphosphate + AMP <=> Diphosphate + N6-(delta2-Isopentenyl)-adenosine 5'-monophosphate [EC 2.5.1.27]. Catalysed by adenylate dimethylallyltransferase (cytokinin synthase) (IPT, K10760). Genes: Arabidopsis IPT6, IPT1, IPT8, IPT7, IPT3, IPT4, IPT5.
* N6-(delta2-Isopentenyl)-adenosine 5'-monophosphate => trans-Zeatin riboside monophosphate. Reaction R08055: N6-(delta2-Isopentenyl)-adenosine 5'-monophosphate + [Reduced NADPH---hemoprotein reductase] + Oxygen <=> trans-Zeatin riboside monophosphate + [Oxidized NADPH---hemoprotein reductase] + H2O. Catalysed by cytokinin trans-hydroxylase (CYP735A, K10717). Genes: Arabidopsis CYP735A2, CYP735A1.
* Reaction R08065: trans-Zeatin riboside monophosphate <=> Dihydrozeatin riboside monophosphate.
* Dihydrozeatin riboside monophosphate <=> Dihydrozeatin riboside. Reaction R08071: Dihydrozeatin riboside monophosphate + H2O <=> Dihydrozeatin riboside + Orthophosphate.
* Dihydrozeatin riboside <=> Dihydrozeatin. Reaction R08074: Dihydrozeatin riboside + H2O <=> Dihydrozeatin + D-Ribose.
* Dihydrozeatin => Zeatin. Reaction R05702: Dihydrozeatin + NADP+ <=> Zeatin + NADPH + H+ [EC 1.3.1.69]. Enzyme: zeatin reductase.
* Reaction R02118: UDP-glucose + Zeatin <=> UDP + O-beta-D-Glucosylzeatin [EC 2.4.1.203]. Catalysed by zeatin O-glucosyltransferase (ZOG1, K13492).
* Zeatin + UDP-D-xylose => O-beta-D-Xylosylzeatin + UDP. Reaction R02119: UDP-D-xylose + Zeatin <=> UDP + O-beta-D-Xylosylzeatin [EC 2.4.2.40]. Catalysed by zeatin O-xylosyltransferase (ZOX1, K13494).
* Zeatin + O-Acetyl-L-serine => Acetate + Lupinate. Reaction R03133: O-Acetyl-L-serine + Zeatin <=> Lupinate + Acetate [EC 2.5.1.50]. Enzyme: 4.2.99.14 Transferred to.
* Reaction R08075: Zeatin + UDP-glucose <=> trans-Zeatin-7-beta-D-glucoside + UDP [EC 2.4.1.-]. Catalysed by cytokinin-N-glucosyltransferase (UGT76C1_2, K13493). Genes: Arabidopsis UGT76C2, UGT76C1.
* Dihydrozeatin + UDP-glucose => UDP + Dihydrozeatin-O-glucoside. Reaction R08076: Dihydrozeatin + UDP-glucose <=> Dihydrozeatin-O-glucoside + UDP [EC 2.4.1.-]. Catalysed by UDP-glucosyltransferase 73C (UGT73C, K13496); UDP-glucosyltransferase 85A (UGT85A, K23452). Genes: Arabidopsis UGT73C1, UGT73C2, AT2G36770, AT2G36780, DOGT1, UGT73C7, UGT85A7, UGT85A2, UGT85A5, UGT85A3, UGT85A1, UGT85A4.
* trans-Zeatin riboside monophosphate <=> trans-Zeatin riboside. Reaction R08070: trans-Zeatin riboside monophosphate + H2O <=> trans-Zeatin riboside + Orthophosphate.
* Reaction R08067: trans-Zeatin riboside <=> Dihydrozeatin riboside.
* trans-Zeatin riboside <=> Zeatin. Reaction R08073: trans-Zeatin riboside + H2O <=> Zeatin + D-Ribose.
* N6-(delta2-Isopentenyl)-adenosine 5'-monophosphate <=> Isopentenyl adenosine. Reaction R08069: N6-(delta2-Isopentenyl)-adenosine 5'-monophosphate + H2O <=> Isopentenyl adenosine + Orthophosphate.
* Isopentenyl adenosine => trans-Zeatin riboside. Reaction R08066: Isopentenyl adenosine + [Reduced NADPH---hemoprotein reductase] + Oxygen <=> trans-Zeatin riboside + [Oxidized NADPH---hemoprotein reductase] + H2O.
* Isopentenyl adenosine <=> N6-(Delta2-Isopentenyl)-adenine. Reaction R08072: Isopentenyl adenosine + H2O <=> N6-(Delta2-Isopentenyl)-adenine + D-Ribose.
* Reaction R03726: S-Adenosyl-L-methionine + N6-(Delta2-Isopentenyl)-adenine <=> 5'-Methylthioadenosine + Discadenine [EC 2.5.1.24]. Enzyme: discadenine synthase.
* N6-(Delta2-Isopentenyl)-adenine => 3-Methyl-2-butenal + Adenine. Reaction R05708: N6-(Delta2-Isopentenyl)-adenine + H2O + Acceptor <=> Adenine + 3-Methyl-2-butenal + Reduced acceptor [EC 1.5.99.12]. Catalysed by cytokinin dehydrogenase (CKX, K00279). Genes: Arabidopsis CKX5, CKX2, CKX1, CKX6, CKX4, CKX7, CKX3.
* N6-(Delta2-Isopentenyl)-adenine => Zeatin. Reaction R08068: N6-(Delta2-Isopentenyl)-adenine + [Reduced NADPH---hemoprotein reductase] + Oxygen <=> Zeatin + [Oxidized NADPH---hemoprotein reductase] + H2O.
* Dimethylallyl diphosphate + ATP => Isopentenyladenosine-5'-triphosphate. Reaction R08051: Dimethylallyl diphosphate + ATP <=> Isopentenyladenosine-5'-triphosphate + Diphosphate [EC 2.5.1.112]. Catalysed by adenylate dimethylallyltransferase (cytokinin synthase) (IPT, K10760). Genes: Arabidopsis IPT6, IPT1, IPT8, IPT7, IPT3, IPT4, IPT5.
* Isopentenyladenosine-5'-triphosphate => trans-Zeatin riboside triphosphate. Reaction R08053: Isopentenyladenosine-5'-triphosphate + [Reduced NADPH---hemoprotein reductase] + Oxygen <=> trans-Zeatin riboside triphosphate + [Oxidized NADPH---hemoprotein reductase] + H2O. Catalysed by cytokinin trans-hydroxylase (CYP735A, K10717). Genes: Arabidopsis CYP735A2, CYP735A1.
* trans-Zeatin riboside triphosphate <=> trans-Zeatin riboside diphosphate. Reaction R08063: trans-Zeatin riboside triphosphate + H2O <=> trans-Zeatin riboside diphosphate + Orthophosphate.
* trans-Zeatin riboside diphosphate <=> trans-Zeatin riboside monophosphate. Reaction R08064: trans-Zeatin riboside diphosphate + H2O <=> trans-Zeatin riboside monophosphate + Orthophosphate.
* Isopentenyladenosine-5'-triphosphate <=> Isopentenyladenosine-5'-diphosphate. Reaction R08061: Isopentenyladenosine-5'-triphosphate + H2O <=> Isopentenyladenosine-5'-diphosphate + Orthophosphate.
* Isopentenyladenosine-5'-diphosphate => trans-Zeatin riboside diphosphate. Reaction R08054: Isopentenyladenosine-5'-diphosphate + [Reduced NADPH---hemoprotein reductase] + Oxygen <=> trans-Zeatin riboside diphosphate + [Oxidized NADPH---hemoprotein reductase] + H2O. Catalysed by cytokinin trans-hydroxylase (CYP735A, K10717). Genes: Arabidopsis CYP735A2, CYP735A1.
* Isopentenyladenosine-5'-diphosphate <=> N6-(delta2-Isopentenyl)-adenosine 5'-monophosphate. Reaction R08062: Isopentenyladenosine-5'-diphosphate + H2O <=> N6-(delta2-Isopentenyl)-adenosine 5'-monophosphate + Orthophosphate.
* Dimethylallyl diphosphate + ADP => Isopentenyladenosine-5'-diphosphate. Reaction R08052: Dimethylallyl diphosphate + ADP <=> Isopentenyladenosine-5'-diphosphate + Diphosphate [EC 2.5.1.112]. Catalysed by adenylate dimethylallyltransferase (cytokinin synthase) (IPT, K10760). Genes: Arabidopsis IPT6, IPT1, IPT8, IPT7, IPT3, IPT4, IPT5.

Other compounds on the map:
* tRNA adenine (C17324)

Related pathways:
* Terpenoid backbone biosynthesis (map00900)

Cross-references:
* GO: 0009691

References:
* Kasahara H et al. Distinct isoprenoid origins of cis- and trans-zeatin biosyntheses in Arabidopsis. J Biol Chem 279:14049-54 (2004) doi:10.1074/jbc.M314195200
* Takei K et al. Identification of genes encoding adenylate isopentenyltransferase, a cytokinin biosynthesis enzyme, in Arabidopsis thaliana. J Biol Chem 276:26405-10 (2001) doi:10.1074/jbc.M102130200
* Kakimoto T. Identification of plant cytokinin biosynthetic enzymes as dimethylallyl diphosphate:ATP/ADP isopentenyltransferases. Plant Cell Physiol 42:677-85 (2001) doi:10.1093/pcp/pce112
* Takei K et al. Arabidopsis CYP735A1 and CYP735A2 encode cytokinin hydroxylases that catalyze the biosynthesis of trans-Zeatin. J Biol Chem 279:41866-72 (2004) doi:10.1074/jbc.M406337200
* Hou B et al. N-glucosylation of cytokinins by glycosyltransferases of Arabidopsis thaliana. J Biol Chem 279:47822-32 (2004) doi:10.1074/jbc.M409569200
* Martin RC et al. Isolation of a cytokinin gene, ZOG1, encoding zeatin O-glucosyltransferase from Phaseolus lunatus. Proc Natl Acad Sci U S A 96:284-9 (1999) PMID:9874810
* Martin RC et al. A gene encoding the cytokinin enzyme zeatin O-xylosyltransferase of Phaseolus vulgaris. Plant Physiol 120:553-8 (1999) doi:10.1104/pp.120.2.553
* Veach YK et al. O-glucosylation of cis-zeatin in maize. Characterization of genes, enzymes, and endogenous cytokinins. Plant Physiol 131:1374-80 (2003) doi:10.1104/pp.017210
* Werner T et al. Cytokinin-deficient transgenic Arabidopsis plants show multiple developmental alterations indicating opposite functions of cytokinins in the regulation of shoot and root meristem activity. Plant Cell 15:2532-50 (2003) doi:10.1105/tpc.014928
* Miyawaki K et al. Roles of Arabidopsis ATP/ADP isopentenyltransferases and tRNA isopentenyltransferases in cytokinin biosynthesis. Proc Natl Acad Sci U S A 103:16598-603 (2006) doi:10.1073/pnas.0603522103
* PubMed ids linked to this entry: 10364407, 11313355, 11479373, 12644686, 14555694, 14726522, 15280363, 15342621, 17062755, 9874810
